Causal activity model. Organism: Mus musculus.

1. protein serine/threonine kinase activity, enabled by Dyrk1a [PMID 27840050]
   input: Cdkl5 [PMID 27840050]
   occurs in: nucleus [PMID 27840050]
   part of: positive regulation of protein export from nucleus [PMID 27840050]
   directly positively regulates (+) step 2 (Cdkl5 protein serine/threonine kinase activity) [PMID 27840050]

2. protein serine/threonine kinase activity, enabled by Cdkl5 [PMID 30266824]
   occurs in: cytoplasm [PMID 30266824]
   part of: regulation of microtubule cytoskeleton organization [PMID 30266824]

Gene products: Cdkl5, Dyrk1a

Model: DYRK1A phosphorylates CDKL5 on Ser-308 to promote its cytoplasmic localization (Mmus, PMID:27840050)
Created with GO AI HUB.
Rebuilt on noctua-dev on 2026-09-29 from the merged go-cam-drop-box file gomodel:gcdb-bafd07d4-3d55-41cd-a9bf-1fb1fb5470e9 (legacy YAML-only submission, see go-cam-drop-box#29); content verified identical.